# MalR regulon

Organism: Streptococcus mutans UA159
Source: RegPrecise 3
Regulator type: Transcription factor
Regulation mode: repressor
Size: 8 genes in 4 operons
Method: comparative genomics reconstruction; positions are relative to the first gene's start codon

Regulated operons:
Operon ptsG-rgfB
  Site: AAATGCAAACGTTTGCATGA at -45 (score 6.1)
  ptsG (SMU.2047): PTS system glucose-specific EIICBA component (EC 2.7.1.69)
  rgfB (SMU.2046c): Exodeoxyribonuclease III (EC 3.1.11.2)
Operon malR
  Site: TTATGCAATCGTTTGCGAAA at -200 (score 5.8)
  malR (SMU.1566): Maltose utilization transcriptional regulator MalR, LacI family
Operon malM-malP
  Site: TTATGCAAACGATTGCGTTA at -61 (score 6.4)
  malM (SMU.1565): 4-alpha-glucanotransferase (amylomaltase) (EC 2.4.1.25)
  malP (SMU.1564): Maltodextrin phosphorylase (EC 2.4.1.1)
Operon malE-malF-malG
  Site: TTTCGCAAACGATTGCATAA at -66 (score 6)
  malE (SMU.1568): Maltose/maltodextrin ABC transporter, substrate-binding protein
  malF (SMU.1569): Maltose/maltodextrin ABC transporter, permease protein 1
  malG (SMU.1570): Maltose/maltodextrin ABC transporter, permease protein 2

Biological process: Maltose utilization; Maltodextrin utilization
Effector: Maltose
Regulator family: LacI
Regulator locus tag: SMU.1566
Regulog: MalR - Streptococcaceae
